ADGRB3 (brain-specific angiogenesis inhibitor 3)
Signalling relations curated in SPIKE. Organism: Homo sapiens.

- Member of: Adhesion GPCRs (family)